Moore2023 - Gloeocapsopsis dulcis model  (BioModels MODEL2303050001): Taurine and hypotaurine metabolism
Organism: Gloeocapsopsis dulcis
3 reactions.
The model assigns no subsystems; reactions are grouped by the KEGG pathway of their KEGG reaction, so a group may be only a fragment of its pathway.

1. L-Alanine:NAD+ oxidoreductase (deaminating) (rxn00278_c0), EC 1.4.1.1
   H2O + NAD + L-Alanine ⇌ NADH + NH3 + Pyruvate + H+  (cytosol)

2. ATP:acetate phosphotransferase (rxn00225_c0), EC 2.7.2.1, 2.7.2.15
   ADP + Acetylphosphate → ATP + Acetate  (cytosol)

3. L-Glutamate:NAD+ oxidoreductase (deaminating) (rxn00182_c0), EC 1.4.1.4, 1.4.1.2, 1.4.1.3
   H2O + NAD + L-Glutamate ⇌ NADH + NH3 + 2-Oxoglutarate + H+  (cytosol)